Resistance mechanisms to MDSC immunosuppression
Immunotherapy Targeting Myeloid-Derived Suppressor Cells (MDSCs) in Tumor Microenvironment. Xidan Gao, et al. Front Immunol. 2020;11:585214. PMC7889583, F3

Resistance mechanisms to MDSC immunosuppression. AMPK activation inhibited the TLR4/Myd88 pathway as well as STATs and NF-κB pathways to attenuate the immunosuppressive function of tumor MDSCs; miR-15 family including miR-15a, miR-15b, miR-16, miR-195, and miR-503, down-regulated the suppressive function of MDSCs and/or Tregs within the TME through blocking PD-L1/PD-1 signaling pathway; miR-155 regulated tumor MDSC via the repression of SOCS-1 in MDSCs; Nrf2 activation reduced intracellular ROS production to abrogate MDSC immunosuppression; DATS, as H2S donors and an activator of CSE reduced the number of MDSCs in spleen and blood through the inhibition of iNOS expression and NO production; Lnc-C/EBPβ mastered suppressive functions and differentiation of MDSCs by binding to C/EBPβ (specifically to the LIP isoform). AMPK, AMP-activated protein kinase; C/EBPs, CCAAT/enhancer-binding proteins; miRNA, MicroRNA; LncRNAs, long non-coding RNAs; MALAT1, metastasis associated lung adenocarcinoma transcript 1; DATS, diallyl trisulfide.

Automatic matches of the figure's words to Homo sapiens gene names (unchecked): TLR4, MYD88, STAT3, EBP, MIR155
